Organism: Prochlorococcus marinus (strain MIT 9211)

Member: Phosphomethylpyrimidine synthase, gene thiC (P9211_17361), UniProt A9BD54, EC 4.1.99.17
  5-amino-1-(5-phospho-beta-D-ribosyl)imidazole + S-adenosyl-L-methionine = 4-amino-2-methyl-5-(phosphooxymethyl)pyrimidine + CO + 5'-deoxyadenosine + formate + L-methionine + 3 H(+) [RHEA:24840]
  Cofactors: [4Fe-4S] cluster
  Evidence for the pathway: by sequence model

Pathway: thiamine diphosphate biosynthesis (cofactor biosynthesis) in Prochlorococcus marinus (strain MIT 9211).
